10-Oxodecanoate
KEGG compound C02217
Also called: 10-Oxodecanoic acid

Properties:
- Formula: C10H18O3
- Exact mass: 186.1256
- Mol weight: 186.2481

Reactions:
- 10-Hydroxydecanoic acid + NAD+ <=> 10-Oxodecanoate + NADH + H+ (R03886, EC 1.1.1.66)

Classification:
- Lipids > FA  Fatty acyls > FA01 Fatty Acids and Conjugates > FA0106 Oxo fatty acids

Cross-references:
- PubChem: 5283
- ChEBI: 17130 58022
- LIPIDMAPS: LMFA01060078
- 3DMET: B00404
- NIKKAJI: J225.032B
